MNXR110507: R06752

Reaction: beta-Hydroxy-L-tyrosyl-[pcp] (MNXM5641) + H2O (WATER) = O2 (MNXM735438) + L-Tyrosyl-[pcp] (MNXM7488)
Not balanced or not checked.
Compounds:
- beta-Hydroxy-L-tyrosyl-[pcp] (MNXM5641; chebi:32324), C9H10NO3S*, charge 0, SMILES [*]SC(=O)[C@@H](N)C(O)C1=CC=C(O)C=C1
- H2O (WATER; mnx:WATER), H2O, charge 0, SMILES [H]O[H]
- O2 (MNXM735438; chebi:15379), O2, charge 0, SMILES O=O
- L-Tyrosyl-[pcp] (MNXM7488; chebi:31758), C9H10NO2S*, charge 0, SMILES [*]SC(=O)[C@@H](N)CC1=CC=C(O)C=C1

The same reaction in each source database:
- KEGG R06752: L-Tyrosyl-[pcp] + Oxygen <=> beta-Hydroxy-L-tyrosyl-[pcp] + H2O
- ModelSEED rxn07155 (R06752): O2 + 2 H+ + L-Tyrosyl-[pcp] = H2O + beta-Hydroxy-L-tyrosyl-[pcp]
